Atf6b (MGI:MGI:105121)
GO-CAM causal activity model. Organism: Mus musculus.

Other statements:
- Atf6b (located in intracellular anatomical structure) [sequence orthology: GO_REF:0000008]